Glutamyl-tRNA reductase (hemA, b1210, UniProt P0A6X1); also called GluTR

Organism: Escherichia coli K-12 MG1655
EC: 1.2.1.70
General function: Involved in glutamyl-tRNA reductase activity
Specific function: Catalyzes the NADPH-dependent reduction of glutamyl- tRNA(Glu) to glutamate 1-semialdehyde (GSA). In the absence of NADPH, exhibits substrate esterase activity, leading to the release of glutamate from tRNA

Reactions
L-Glutamyl-tRNA(Glu) + NADPH + Hydrogen ion + tRNA(Glu) <=> (S)-4-Amino-5-oxopentanoate + tRNA(Glu) + NADP + L-Glutamyl-tRNA(Glu)
8 L-glutamyl-tRNA(Glu) + 8 NADPH => 8 tRNA(Glu) + 8 NADP + 8 (S)-4-Amino-5-oxopentanoate
L-Glutamyl-tRNA(Glu) + Hydrogen ion + NADPH => (S)-4-Amino-5-oxopentanoate + NADP + tRNA (Glu)
(S)-4-Amino-5-oxopentanoate + NADP + tRNA(Glu) => L-glutamyl-tRNA(Glu) + NADPH
D-Glutamic acid <=> L-Glutamate

Metabolites
(S)-4-Amino-5-oxopentanoate; Hydrogen ion; L-Glutamyl-tRNA(Glu); NADP; NADPH

Gene Ontology
Component: cell part; cytoplasm; intracellular part
Function: binding; catalytic activity; glutamyl-tRNA reductase activity; NADP or NADPH binding; nucleotide binding; oxidoreductase activity; oxidoreductase activity, acting on CH-OH group of donors; oxidoreductase activity, acting on the aldehyde or oxo group of donors; oxidoreductase activity, acting on the aldehyde or oxo group of donors, NAD or NADP as acceptor; oxidoreductase activity, acting on the CH-OH group of donors, NAD or NADP as acceptor; shikimate 5-dehydrogenase activity
Process: biosynthetic process; cellular biosynthetic process; heterocycle biosynthetic process; metabolic process; oxidation reduction; tetrapyrrole biosynthetic process

References
PMID 9278503, PMID 2664455, PMID 16738553, PMID 1427085, PMID 2684779, PMID 15757895, PMID 17697121, PMID 8905232, PMID 12370189, PMID 7543480, PMID 2548996, PMID 1569081